Text mining of the figure suggests these Homo sapiens genes: BGN, GPI, PGPEP1, MPI, PMM2, TMEM11, FANCC, NT5C2, IMPA1, BRAP, MIOX, FOLR1, FOSL1, RABEP2, GLUD1, UGDH, H6PD, CRYL1, ALAS2, APEX1, MDH1

Caption: Transcriptional expression analysis of the AsA metabolic pathway in strawberries. The main pathways for ascorbic acid synthesis in plants are the L-galactose pathway, the myoinositol pathway, the L-gulose pathway, and the D-galacturonate pathway. Alase, aldono-lactonase; AO, ascorbate oxidase; APX, ascorbate peroxidase; DHA, dehydroascorbic acid; DHAR, dehydroascorbate reductase; GalUR, D-galacturonate reductase; GDH, L-galactose dehydrogenase; GGP, GDP-L-galactose-phosphorylase; GalLDH, L-galactono-1,4-lactone dehydrogenase; GMP, GDP-mannose pyrophosphorylase; GPP, L-galactose-1-phosphate phosphatase; GulLO, L-gulono-1,4-lactone oxidase; HK, hexokinase; IMP, myoinositol monophosphatase; MDHA, monodehydroascorbic acid; MDHAR, monodehydroascorbate reductase; MIOX, myoinositol oxygenase; PGI, phosphoglucose isomerase; PMI, phosphomannose isomerase; PMM, phosphomannomutase. For the gene expression comparison, the log2 transformed CPM values were presented as a heatmap with the WT on the left and the OE of MT on the right
Paper: Genome-Wide Identification and Comparative Transcriptome Methods Reveal FaMDHAR50 Regulating Ascorbic Acid Regeneration and Quality Formation of Strawberry Fruits. Guoyan Hou, et al. Int J Mol Sci. 2023 Jun;24(11). PMC10253772, F5
Pathway figure: Transcriptional expression analysis of the AsA metabolic pathway in strawberries
